Proposed model for MBP-induced abnormal cell growth of juvenile SCs
Dibutyl phthalate promotes juvenile Sertoli cell proliferation by decreasing the levels of the E3 ubiquitin ligase Pellino 2. Tan Ma, et al. Environ Health. 2020;19:87. PMC7395429, Fig. 7

Proposed model for MBP-induced abnormal cell growth of juvenile SCs. MBP at 0.1 mM inhibits the expression of Peli2, leading to K63 ubiquitination of IRAK1, which activates the MAPK/JNK signalling pathway and promotes SC proliferation. MBP at 10 mM led to SC apoptosis through intrinsic apoptotic signalling pathways

Possible Homo sapiens genes, matched automatically to the figure's text: MBP, PELI2, IRAK1, CDK1
